CDK2 (cyclin-dependent kinase 2)
Signalling relations curated in SPIKE. Organism: Homo sapiens.

Member of: CycA-Cdk2 (complex); Cell cycle CDKs (family); Cyclin E2:Cdk2 complex (complex); CDK:DDK:Mcm10:pre-replicative complex (complex); CycE-Cdk2 (complex)
Upstream: CDKN3 activates (+) CDK2. PMID: 11355576 Generated from Curie catalysis re251_c_s663 and reaction (re251) [Viallard 2001, PMID 11355576] [Calzone 2008, PMID 18319725]
Upstream: MIR124-1 inhibits (-) CDK2 by mrna stability [ 0, PMID 19404929] [Wan 2011, PMID 21741842]
Upstream: MIR885 inhibits (-) CDK2 by mrna stability [ 0, PMID 19404929] [Wan 2011, PMID 21741842]
Upstream: CDC25A regulates (effect not stated) CDK2 by dephosphorylation. Extracted automatically from Kegg XML filespath:hsa04110
Upstream: KAT2B inhibits (-) CDK2 by acetylation [Mateo 2009, PMID 19773423]
Upstream: CDC25A activates (+) CDK2 by dephosphorylation [Luscher B 2001, PMID 11602341]
Upstream: GLI1 activates (+) CDK2 by transcription regulation [Rizvi 2010, PMID 20647328]
Downstream: CDK2 activates (+) MYC by phosphorylation [Hydbring 2010, PMID 19966300]
Downstream: CDK2 inhibits (-) FOXO1 by phosphorylation [van der Horst 2007, PMID 17522590]
Downstream: CDK2 inhibits (-) RB1 by phosphorylation [Cheng 2003, PMID 14627988] [Morris 2010, PMID 20418918]
Downstream: CDK2 inhibits (-) ZBTB16 by phosphorylation [Costoya 2008, PMID 18246121]
Downstream: CDK2 regulates (effect not stated) RPA2 by phosphorylation [Johnson 2010, PMID 20932174]
Downstream: CDK2 regulates (effect not stated) LIG3 by phosphorylation [Dong 2006, PMID 17040896]
Downstream: CDK2 inhibits (-) CCNE1 by phosphorylation [Welcker 2003, PMID 14536078]
Downstream: CDK2 inhibits (-) PAK1 by phosphorylation [Thiel 2002, PMID 12176333]
Interacts with: RBL1 (IP) [PMID 16189514]; RB1 (IP) [PMID 10542199, 16189514]; ATIC (Y2H) [PMID 17145710]; PTMA (IP) [PMID 16189514]; GSTK1 (Y2H) [PMID 17145710]; PPP1CA (Y2H) [PMID 17145710]; PPP1CC (Y2H) [PMID 17145710]; PABPC1 (Y2H) [PMID 17145710]; CDC25A (IP) [PMID 16189514]; PRKCH (IP) [PMID 16189514]; PTP4A3 (Y2H) [PMID 17145710, 17353931]; BRCA1 (IP) [PMID 16713569]; VHL (Y2H) [PMID 17145710, 17353931]; OGT (Y2H) [PMID 17145710, 17353931]; CDK2AP1 (IP) [PMID 16189514]; CHAF1B (IP) [PMID 16189514]; TAGLN2 (Y2H) [PMID 17145710]; CCNB2 (Y2H) [PMID 15232106, 17145710]; CCNA1 (IP) [PMID 16189514]; MS4A3 (IP) [PMID 16189514]; CDK15 (Y2H) [PMID 17145710, 17353931]; CCNA2 (Y2H) [PMID 10477583, 17145710]; CDT1 (Y2H) [PMID 17145710]; CCNE2 (Y2H) [PMID 17145710]; WRAP73 (Y2H) [PMID 17145710, 17353931]
Interacts with: CNOT7 (IP) [PMID 16189514]; UHRF2 (Y2H) [PMID 17145710]; CCND1 [PMID 10542199]; SMAD3 (IP) [PMID 16189514]; MCM3 (IP) [PMID 15232106, 16189514]; RPS16 (Y2H) [PMID 17145710]; SORT1 (Y2H) [PMID 17145710, 17353931]; MYH8 (Y2H) [PMID 17145710]; MSN (Y2H) [PMID 17145710]; CHAF1A [PMID 16826239]; MTHFD1 (Y2H) [PMID 17145710]; CKS1B (IP) [PMID 8601310, 16189514]; RADIL (IP) [PMID 17353931]; HGS (IP) [PMID 16713569]; UBE2M (Y2H) [PMID 17145710, 17353931]; NAA25 (Y2H) [PMID 17145710, 17353931]; SKP2 (IP) [PMID 16189514]; CCNB3 (Y2H) [PMID 17145710]; TBCA (Y2H) [PMID 17145710]; FBL (Y2H) [PMID 17145710, 17353931]; EP300 (IP) [PMID 10330164]; EPB41 (Y2H) [PMID 17145710, 17353931]; CASP4 (Y2H) [PMID 17145710, 17353931]; EIPR1 (Y2H) [PMID 17145710]; CDKN3 (Y2H) [PMID 8242750, 17145710]
Interacts with: CDKN1A (IP) [PMID 9284049, 12144826, 16189514]; CDKN1B (IP) [PMID 16189514, 17053782]; CINP (Y2H) [PMID 16082200]; CCNE1 (Y2H) [PMID 10330164, 10477583, 17145710]; TSC22D1 (Y2H) [PMID 17145710, 17353931]; FABP5 (Y2H) [PMID 17145710]; FEN1 (IP) [PMID 16189514]; CNKSR2 (Y2H) [PMID 17145710]; FOXO1 [PMID 17038621]; FOXM1 [PMID 15024056]; NEDD8 (Y2H) [PMID 17145710, 17353931]; PEBP1 (Y2H) [PMID 17145710]; ORC2 (IP) [PMID 15232106, 16189514]; ORC1 (Y2H) [PMID 17145710]